Drug: Interferon beta (JAN)
KEGG drug D03304
Also called: Feron (TN)

Efficacy
Antineoplastic, Antiviral, Biological response modifier

Targets
IFNAR1
IFNAR2

Pathways of the targets
Cytokine-cytokine receptor interaction (hsa04060)
Toll-like receptor signaling pathway (hsa04620)
JAK-STAT signaling pathway (hsa04630)
Natural killer cell mediated cytotoxicity (hsa04650)
Hepatitis C (hsa05160)

Interactions
Drug interaction

Class
Immunological agent
DG01752  Interferone

Classification
Anatomical Therapeutic Chemical (ATC) classification > L ANTINEOPLASTIC AND IMMUNOMODULATING AGENTS > L03 IMMUNOSTIMULANTS > L03A IMMUNOSTIMULANTS > L03AB Interferons > L03AB02 Interferon beta natural
Drug groups > Immunological agent > DG01752  Interferone > DG01751  Interferon beta
Drug classes > Immunological agent > DG01752  Interferone
Target-based classification of drugs > Cytokines and receptors > Cytokine receptors > Interferon receptors > IFNAR1
Target-based classification of drugs > Cytokines and receptors > Cytokine receptors > Interferon receptors > IFNAR2
Antimicrobials > Antivirals > Entry, fusion or uncoating inhibitor > Interferon

Comment
ATC code: L03AB02
Chemical structure group: DG01751
Product (DG01751): D00746<JP/US> D04554<JP/US>

Cross-references
CAS: 74899-71-1
PubChem: 17397455
